Reaction: ADP + 2'-Deoxy-5-hydroxymethylcytidine-5'-diphosphate <-> ATP + 2'-Deoxy-5-hydroxymethylcytidine 5'-phosphate (SABIO-RK)